MNXR200849: reaction in the MetaNetX namespace

Reaction: AH2 (MNXM1105763) + asnovolin J (MNXM1128834) + O2 (MNXM735438) = asnovolin A (MNXM1119496) + A (MNXM35) + H2O (WATER)
Not balanced or not checked.
Compounds:
- AH2 (MNXM1105763; chebi:17499), H4*, charge 0, SMILES [H][*]([H])([H])[H]
- asnovolin J (MNXM1128834; chebi:167683), C26H38O5, charge 0, SMILES COC(=O)[C@@H]1C(=O)C(C)=C2O[C@@]3(C[C@]2(C)[C@H]1C)[C@@H](C)CC[C@H]1C(C)(C)C(=O)CC[C@@]13C
- O2 (MNXM735438; chebi:15379), O2, charge 0, SMILES O=O
- asnovolin A (MNXM1119496; chebi:156459), C26H38O6, charge 0, SMILES COC(=O)[C@@H]1C(=O)C(C)=C2O[C@@]3(C[C@]2(C)[C@H]1C)[C@@H](C)CC[C@H]1C(C)(C)OC(=O)CC[C@@]13C
- A (MNXM35; chebi:13193), H4*, charge 0, SMILES [H][*]([H])([H])[H]
- H2O (WATER; mnx:WATER), H2O, charge 0, SMILES [H]O[H]

The same reaction in each source database:
- Rhea 67052: asnovolin J + AH2 + O2 = asnovolin A + A + H2O
